A drug

[Properties]
  Formula: C17H18N6
  Exact mass: 306.1593
  Mol weight: 306.365

[Efficacy]
  Antineoplastic, Janus kinase (JAK) inhibitor

[Targets]
  JAK1
  JAK2

[Pathways of the targets]
  Chemokine signaling pathway (hsa04062)
  JAK-STAT signaling pathway (hsa04630)
  Pathways in cancer (hsa05200)

[Metabolism]
  Enzyme: CYP3A4; CYP2C9

[Interactions]
  Drug interaction

[Class]
  Anti-inflammatory
  DG01985  Disease modifying anti-rheumatic drug (DMARD)
  DG02020  JAK inhibitor
  Metabolizing enzyme substrate
  DG01642  CYP2C9 substrate
  DG01633  CYP3A/CYP3A4 substrate
  DG02913  CYP3A4 substrate

The drug described above: Ruxolitinib (USAN/INN)
KEGG drug D09959

[Classification]
  Anatomical Therapeutic Chemical (ATC) classification > D DERMATOLOGICALS > D11 OTHER DERMATOLOGICAL PREPARATIONS > D11A OTHER DERMATOLOGICAL PREPARATIONS > D11AH Agents for dermatitis, excluding corticosteroids > D11AH09 Ruxolitinib
  Anatomical Therapeutic Chemical (ATC) classification > L ANTINEOPLASTIC AND IMMUNOMODULATING AGENTS > L01 ANTINEOPLASTIC AGENTS > L01E PROTEIN KINASE INHIBITORS > L01EJ Janus-associated kinase (JAK) inhibitors > L01EJ01 Ruxolitinib
  Drug groups > Anti-inflammatory > DG01985  Disease modifying anti-rheumatic drug (DMARD) > DG02020  JAK inhibitor > DG00719  Ruxolitinib
  Drug groups > Metabolizing enzyme substrate > DG01642  CYP2C9 substrate > DG00719  Ruxolitinib
  Drug groups > Metabolizing enzyme substrate > DG01633  CYP3A/CYP3A4 substrate > DG02913  CYP3A4 substrate > DG00719  Ruxolitinib
  Target-based classification of drugs > Protein kinases > Non-receptor tyrosine kinases > JAK family > JAK1
  Target-based classification of drugs > Protein kinases > Non-receptor tyrosine kinases > JAK family > JAK2
  Drug metabolizing enzymes and transporters [br08309.html] > Drug metabolizing enzymes

[Comment]
  ATC code: D11AH09 L01EJ01
  Chemical structure group: DG00719
  Product (DG00719): D09960<JP/US>

[Cross-references]
  CAS: 941678-49-5
  PubChem: 135626684
  ChEBI: 66919
  PDB-CCD: RXT[PDBj]
  LigandBox: D09959
